Curated chemical-gene interactions, Comparative Toxicogenomics Database
Organism: Drosophila melanogaster

The compound results in decreased expression of mRNA:
- Cdk2, CycE, lok, Mcm6, Mdr65, Slbp, stai (PMID 17519396)

The compound results in increased expression of mRNA:
- Ance, Obp99a, zen (PMID 17519396)

Interactions in context:
- DHFR protein mutant form inhibits the reaction [the compound results in increased expression of ANCE mRNA] (PMID 17519396)
- DHFR protein mutant form inhibits the reaction [the compound results in decreased expression of CDK2 mRNA] (PMID 17519396)
- DHFR protein mutant form inhibits the reaction [the compound results in decreased expression of CYCE mRNA] (PMID 17519396)
- DHFR protein mutant form inhibits the reaction [the compound results in decreased expression of MCM6 mRNA] (PMID 17519396)
- DHFR protein mutant form inhibits the reaction [the compound results in decreased expression of MDR65 mRNA] (PMID 17519396)
- DHFR protein mutant form inhibits the reaction [the compound results in decreased expression of SLBP mRNA] (PMID 17519396)
- DHFR protein mutant form inhibits the reaction [the compound results in decreased expression of STAI mRNA] (PMID 17519396)
- DHFR protein mutant form inhibits the reaction [the compound results in increased expression of OBP99A mRNA] (PMID 17519396)
- DHFR protein mutant form results in decreased susceptibility to the compound (PMID 17519396)
- DHFR protein results in decreased susceptibility to the compound (PMID 17519396)

Compound: Methotrexate (MeSH D008727)
